Bromisovalum
Rattus norvegicus, Comparative Toxicogenomics Database, MeSH D001968

Effects on cell and tissue processes:
- Bromisovalum results in increased cell death, in Hepatocytes (PMID 2598304)
- Bromisovalum results in increased cell death, in Hepatocytes, Cells, Cultured (PMID 2840217)
- Disulfiram promotes the reaction [Bromisovalum results in increased cell death], in Hepatocytes (PMID 2598304)
- Disulfiram promotes the reaction [Bromisovalum results in increased cell death], in Hepatocytes, Cells, Cultured (PMID 2840217)
- Ditiocarb promotes the reaction [Bromisovalum results in increased cell death], in Hepatocytes, Cells, Cultured (PMID 2840217)
- Vitamin E inhibits the reaction [Bromisovalum results in increased cell death], in Hepatocytes (PMID 2598304)
- Bromisovalum results in increased membrane lipid catabolic process, in Hepatocytes (PMID 2598304)
- Bromisovalum results in increased membrane lipid catabolic process, in Hepatocytes, Cells, Cultured (PMID 2840217)
- Disulfiram inhibits the reaction [Bromisovalum results in increased membrane lipid catabolic process], in Hepatocytes (PMID 2598304)
- Disulfiram inhibits the reaction [Bromisovalum results in increased membrane lipid catabolic process], in Hepatocytes, Cells, Cultured (PMID 2840217)
- Ditiocarb inhibits the reaction [Bromisovalum results in increased membrane lipid catabolic process], in Hepatocytes, Cells, Cultured (PMID 2840217)
- Vitamin E inhibits the reaction [Bromisovalum results in increased membrane lipid catabolic process], in Hepatocytes (PMID 2598304)
